Pathway figure: Photoelectrical control of apoptosis and autophagy
Paper: Photoelectrical control of apoptosis and autophagy. Mohammad Mohammadiaria, et al. Biophys Rep (N Y). 2026 Mar 11;6(1). PMC12757480, F1

Caption: This figure shows multiple mechanisms of photoelectrical and piezoelectric stimulation, each capable of inducing cell death through different programmed cell death pathways (triggered by both intracellular ROS and calcium signaling), whereas NGF treatment amplifies apoptosis through enhancing calcium influx and mitochondrial stress
